Drug Resistance Mechanisms of Acute Myeloid Leukemia Stem Cells
Drug Resistance Mechanisms of Acute Myeloid Leukemia Stem Cells. Jialan Niu, et al. Front Oncol. 2022;12:896426. PMC9294245, F2

Signaling pathways of dormancy in LSCs. LSCs arrest the cell cycle at G0 phase in a low level of ROS. The Wnt signaling pathway is activated through overexpression of FOXM1 which stabilizes β-catenin, up-regulated RSPO3 by activating β-catenin and increased lncRNA DANCR which upregulates MYC expression to induce LSCs dormancy. The repression of PI3K/AKT signaling pathway by miR126 mediates the stemness of LSCs and drug resistance. The abnormal activation of the Hh and NOTCH signaling pathways plays an important role in maintaining LSCs quiescence. AML, acute myeloid leukemia; LSCs, AML stem cells; ROS, reactive oxygen species; Hh, Hedgehog; SMO, smoothened; EVI1, Ecotropic virus integration site 1.

Text mining of the figure suggests these Homo sapiens genes: DANCR, SMO, RSPO3, MIR126
